Organism: Bacillus subtilis subsp. subtilis str. 168
Source: RegPrecise 3
Regulator type: Transcription factor
Regulation mode: activator
Size: 1 genes in 1 operons
Method: comparative genomics reconstruction; positions are relative to the first gene's start codon

Regulated operons:
Operon citM
  Site: TGATCAAAAAGAACAAAA at -158 (score 4.5)
  citM (BSU07610): Mg(2+) Citrate transporter (TC 2.A.11.1.1)

Regulon: CitT regulon
Biological process: Citrate utilization
Effector: Citrate
Regulator family: CitB
Regulator locus tag: BSU07590
Regulog: CitT - Bacillales
